SdhR regulon
Laribacter hongkongensis HLHK9, RegPrecise 3

Biological process: Tricarboxylic acid cycle
Regulator family: GntR/Others
Regulator locus tag: LHK_02422
Regulog: SdhR - Various betaproteobacteria
Regulator type: Transcription factor
Size: 2 genes in 2 operons
Method: comparative genomics reconstruction; positions are relative to the first gene's start codon

Regulated operons:
- sdhR. Site: TTTTATATCTTATATAAGACATGCAT at -62 (score 6.2). Genes: sdhR (LHK_02422): Transcriptional regulator of TCA cycle, GntR family.
- mdh. Site: ATGCATGTCTTATATAAGATATAAAA at -189 (score 6.2). Genes: mdh (LHK_02423): Malate dehydrogenase (EC 1.1.1.37).
